UMP biosynthesis via salvage pathway in Symbiobacterium thermophilum (strain DSM 24528 / JCM 14929 / IAM 14863 / T)

Class: Pyrimidine metabolism

Sub-pathway: UMP from uracil
Step 1 of 1: Uracil phosphoribosyltransferase, gene upp (STH79), UniProt Q67TC9, EC 2.4.2.9
  UMP + diphosphate = 5-phospho-alpha-D-ribose 1-diphosphate + uracil [RHEA:13017]
  Cofactors: Mg(2+)
  Regulation: Allosterically activated by GTP.
  Evidence for the pathway: by sequence model
